shikimate degradation II

3 reactions in ModelSEED biochemistry, ordered through shared intermediates.

1. unnamed reaction (rxn42921): NADH + H+ => NAD + Shikimate
2. shikimate:NAD+ 3-oxidoreductase (rxn04662): NAD + Shikimate <=> NADH + H+ + 3-Dehydroshikimate. EC 1.1.1.-, 1.1.1.282; dG'0 3.6 +/- 0.4 kcal/mol (eQuilibrator)
3. 3-dehydroshikimate hydro-lyase (rxn01188): 3-Dehydroshikimate => H2O + Protocatechuate. EC 4.2.1.118

Classes: Shikimate Degradation; Aromatic Compound Degradation; Degradation/Utilization/Assimilation